Automatic matches of the figure's words to Homo sapiens gene names (unchecked): EIF2A, ATF4, ATF2

Caption: Working model for the ATF4-dependent and c-JUN-dependent AA signaling pathways. The GCN2-eIF2α-ATF4 pathway that culminates in ATF4 binding to CARE sites has been well documented (). The novel information in this study illustrates the existence of a ERK-JNK-c-JUN/ATF2 pathway that functions independently of ATF4 by assembling c-JUN-c-JUN or c-JUN-ATF2 dimers at AP-1 sites. Although not indicated for clarity, it is known that ATF2 also participates in activating ATF4-dependent genes by catalyzing histone acetylation (, ). The dashed lines indicate that the mechanism is unknown.
Paper: Auto-activation of c-JUN Gene by Amino Acid Deprivation of Hepatocellular Carcinoma Cells Reveals a Novel c-JUN-mediated Signaling Pathway. Lingchen Fu, et al. J Biol Chem. 2011 Oct 21;286(42):36724-36738. PMC3196148, FIGURE 9
Pathway figure: Working model for the ATF4-dependent and c-JUN-dependent AA signaling pathways
